H2AC19 (Homo sapiens): relations recorded in Comparative Toxicogenomics Database
This database curates links between chemicals and genes. Its gene-to-gene pairs are inferred by rule, often only because both genes are linked to the same chemical, so the cited papers may not show a direct effect.

H2AC19 has its state changed by OGA.
H2AC19 is affected by Arsenic [PMID 25304211]; Copper [PMID 24690739]; Licochalcone B [PMID 33647349]; aflatoxin B1 [PMID 21641981]; antimycin A [PMID 33512557]; benzo[a]pyrene diol epoxide I [PMID 20382639]; bis(2-chloroethyl) sulfide [PMID 25102026]; cadmium atom [PMID 35301059]; chloropicrin [PMID 26352163]; copper(II) oxide [PMID 22077320]; copper(II) sulfate [PMID 19549813]; deguelin [PMID 33512557]; disulfiram [PMID 24690739]; doxorubicin [PMID 29803840]; enzyme inhibitor [PMID 23301498]; fenpyroximate [PMID 33512557]; iron dichloride [PMID 35984750]; isoflavones [PMID 16365062]; methylisothiazolinone [PMID 31629900]; paraquat [PMID 35182771]; pyrimidifen [PMID 33512557]; silicon dioxide [PMID 23806026]; sodium arsenite [PMID 33939924]; tebufenpyrad [PMID 33512557]; thapsigargin [PMID 29453283].
H2AC19 is affected by thifluzamide [PMID 33512557]; trichostatin A [PMID 26272509]; tunicamycin [PMID 29453283]; urethane [PMID 28818685]; valproic acid [PMID 28001369, 29154799]; zoledronic acid [PMID 24714768].
H2AC19 is in a complex with CAPRIN1.